A biochemical reaction

[Equation]
Coproporphyrinogen III + 2 S-Adenosyl-L-methionine <=> Protoporphyrinogen IX + 2 CO2 + 2 L-Methionine + 2 5'-Deoxyadenosine

[Compounds]
  CO2 (C00011, CO2)
  S-Adenosyl-L-methionine (C00019, C15H22N6O5S)
  L-Methionine (C00073, C5H11NO2S)
  Protoporphyrinogen IX (C01079, C34H40N4O4)
  Coproporphyrinogen III (C03263, C36H44N4O8)
  5'-Deoxyadenosine (C05198, C10H13N5O3)

[Substrate-product pairs]
  S-Adenosyl-L-methionine / L-Methionine (RC00021)
  Protoporphyrinogen IX / Coproporphyrinogen III (RC00884)

[Pathways]
  Porphyrin metabolism (map00860)
  Metabolic pathways (map01100)
  Biosynthesis of secondary metabolites (map01110)
  Biosynthesis of cofactors (map01240)

[Modules]
  Heme biosynthesis, plants and bacteria, glutamate => heme (M00121)

The reaction described above: coproporphyrinogen-III:S-adenosyl-L-methionine oxidoreductase(decarboxylating)
KEGG reaction R06895

[Enzymes]
  1.3.99.23 all-trans-retinol 13,14-reductase (EC 1.3.98.3)

[Orthologs]
  oxygen-independent coproporphyrinogen III oxidase (hemN, hemZ, K02495): E. coli hemN

[Cross-references]
  RHEA: 15428
